Schematic model illustrating the potential pathway associated with hispidulin-induced apoptosis in HCC cells
Hispidulin induces ER stress-mediated apoptosis in human hepatocellular carcinoma cells in vitro and in vivo by activating AMPK signaling pathway. Mei Han, et al. Acta Pharmacol Sin. 2019 May;40(5):666-676. PMC6786425, Fig. 7

Text mining of the figure suggests these Mus musculus genes: Mtor, sal, Apaf1
